isoangustone A
Homo sapiens, Comparative Toxicogenomics Database, MeSH C551631

Isoangustone A results in increased cleavage of protein:
- CASP3, CASP7, CASP9 (PMID 20229524)

Isoangustone A results in decreased expression of protein:
- CCND1, CDK4 (PMID 21429724)

Isoangustone A results in increased expression of protein:
- MCL1, TNFRSF10A (PMID 20229524)

Interactions in context:
- isoangustone A inhibits the reaction [Glucose results in increased expression of CCL2 mRNA] (PMID 21367880)
- isoangustone A results in decreased expression of and results in decreased activity of CDK2 protein (PMID 21429724)
- isoangustone A inhibits the reaction [Glucose results in increased expression of ICAM1 protein] (PMID 21367880)
- isoangustone A inhibits the reaction [Glucose results in decreased expression of MMP14 protein] (PMID 21367880)
- isoangustone A inhibits the reaction [Glucose affects the localization of RELA protein] (PMID 21367880)
- isoangustone A inhibits the reaction [Glucose results in increased phosphorylation of SMAD2 protein] (PMID 21367880)
- isoangustone A inhibits the reaction [Glucose results in increased expression of SMAD4 protein] (PMID 21367880)
- isoangustone A inhibits the reaction [Glucose results in increased expression of TGFB1 protein] (PMID 21367880)
- isoangustone A inhibits the reaction [Glucose results in increased expression of TGFBR1 protein] (PMID 21367880)
- isoangustone A inhibits the reaction [Glucose results in increased expression of TGFBR2 protein] (PMID 21367880)
- isoangustone A inhibits the reaction [Glucose results in increased expression of TIMP2 protein] (PMID 21367880)
- TNFRSF10A mRNA affects the susceptibility to isoangustone A (PMID 20229524)
